RPS6KA6 (ribosomal protein S6 kinase, 90kDa, polypeptide 6)
Signalling relations curated in SPIKE. Organism: Homo sapiens.

- Upstream: HNF4A regulates (effect not stated) RPS6KA6 by transcription regulation [Niehof 2005, PMID 15615695]
- Interacts with: NR4A1 (IP) [PMID 16169070, 16713569]